# DBX1 (developing brain homeobox 1)

Organism: Homo sapiens
Source: CollecTRI
Content: signed transcription factor to target gene interactions collected from curated and text-mined resources

Targets with no sign in the literature, counted as activated by default (1):
- DBX1 (developing brain homeobox 1): ExTRI; PMID 19842185
